Reaction: AH2 + D-cellobiono-1,5-lactone = A + D-cellobiose
Not balanced or not checked.
Compounds:
- AH2 (MNXM1102421; seedM:cpd11610)
- D-cellobiono-1,5-lactone (MNXM2353; chebi:17863), C12H20O11, charge 0, SMILES O=C1O[C@H](CO)[C@@H](O[C@@H]2O[C@H](CO)[C@@H](O)[C@H](O)[C@H]2O)[C@H](O)[C@H]1O
- A (MNXM35; chebi:13193), H4*, charge 0, SMILES [H][*]([H])([H])[H]
- D-cellobiose (MNXM726888; chebi:17057), C12H22O11, charge 0, SMILES OC[C@H]1O[C@@H](O[C@H]2[C@H](O)[C@@H](O)C(O)O[C@@H]2CO)[C@H](O)[C@@H](O)[C@@H]1O

The same reaction in each source database:
- ModelSEED: CELB + A = Cellobiose-1,5-lactone + AH2

Names: Cellobiose:(acceptor) 1-oxidoreductase; R01443; cellobiose dehydrogenase (acceptor)
EC numbers: 1.1.99.18 (cellobiose dehydrogenase (acceptor))
Source identifiers: ModelSEED rxn06001
MetaNetX MNXR189461
